Reaction: N-(hydroxymethyl)urea + NH4(+) = N-(aminomethyl)urea + H2O
Mass and charge balanced.
Compounds:
- N-(hydroxymethyl)urea (MNXM2698; chebi:16481), C2H6N2O2, charge 0, SMILES NC(=O)NCO
- NH4(+) (MNXM729302; chebi:28938), H4N, charge 1, SMILES [H][N+]([H])([H])[H]
- N-(aminomethyl)urea (MNXM3058; chebi:57431), C2H8N3O, charge 1, SMILES NC(=O)NC[NH3+]
- H2O (WATER; mnx:WATER), H2O, charge 0, SMILES [H]O[H]

The same reaction in each source database:
- KEGG: N-(Aminomethyl)urea + H2O <=> N-(Hydroxymethyl)urea + Ammonia
- MetaCyc: N-(aminomethyl)urea + H2O => N-(hydroxymethyl)urea + ammonium
- Rhea: N-(aminomethyl)urea + H2O = N-(hydroxymethyl)urea + NH4(+)
- ModelSEED: H2O + N-(Aminomethyl)urea = NH3 + N-(Hydroxymethyl)urea

Names: N-(aminomethyl)urea aminohydrolase; N-(Aminomethyl)urea aminohydrolase; R05172; RXN-13201.c
EC numbers: 3.5.3.21 (Transferred entry: 3.5.1.141)
Source identifiers: KEGG R05172, MetaCyc RXN-13201, Rhea 13901, ModelSEED rxn03508, ModelSEED rxn23465
MetaNetX MNXR109373
